iIS312_Epimastigote: *Nicotinate and Nicotinamide Metabolism
Organism: Trypanosoma cruzi Dm28c
2 reactions and 2 genes.

reaction | equation | compartment | EC | gene rule | PMID
NAD kinase | ATP C10H12N5O13P3 + Nicotinamide adenine dinucleotide → ADP C10H12N5O10P2 + H+ + Nicotinamide adenine dinucleotide phosphate | cytosol | 2.7.1.23 | TCDM_01819 | -
NAPRTase (rev) | H+ + Nicotinate + 5-Phospho-alpha-D-ribose 1-diphosphate → Nicotinate D-ribonucleotide + Diphosphate | cytosol | 2.4.2.11 | TCDM_04910 | - Closed in the default model.